Iso-C17:0 CoA (cpd15801) in ModelSEED biochemistry

formula C38H65N7O17P3S, charge -3, mass 1016.0

Formed in:
- ATP + CoA + H+ + fa11 <=> PPi + AMP + Iso-C17:0 CoA (rxn10409, EC 6.2.1.3)
Consumed in:
- 0.1 Palmitoyl-CoA + 0.03 strcoa + 0.03 Myristoyl-CoA + 0.01 1ag3p_BS + 0.07 Iso-C17:0 CoA + 0.17 Anteiso-C17:0 CoA + 0.01 Iso-C14:0 CoA + 0.2 Iso-C15:0 CoA + 0.34 Anteiso-C15:0 CoA + 0.05 Iso-C16:0 CoA <=> CoA + 0.01 1,2-diacyl-sn-glycerol 3-phosphate (rxn10403, EC 2.3.1.51)
- Glycerol-3-phosphate + 0.1 Palmitoyl-CoA + 0.03 strcoa + 0.03 Myristoyl-CoA + 0.07 Iso-C17:0 CoA + 0.17 Anteiso-C17:0 CoA + 0.01 Iso-C14:0 CoA + 0.2 Iso-C15:0 CoA + 0.34 Anteiso-C15:0 CoA + 0.05 Iso-C16:0 CoA <=> CoA + 0.84 H+ + 0.01 1ag3p_BS (rxn10410, EC 2.3.1.15)